beta-D-GlcA-(1->3)-2-O-Ac-alpha-D-Gal-(1->3)-alpha-L-Fuc-(1->4)-3-O-Ac-alpha-L-Fuc-(1->3)-alpha-D-Glc-PP-Und (cpd47360) in ModelSEED biochemistry

formula C89H141O33P2, charge -3, mass 1801.02; SMILES CC(=O)O[C@H]1[C@@H](O[C@H]2[C@H](O)[C@H](O[C@H]3[C@@H](OC(C)=O)[C@H](O)[C@H](O[C@@H]4[C@@H](O)[C@@H](OP(=O)([O-])OP(=O)([O-])OC/C=C(/C)CC/C=C(/C)CC/C=C(/C)CC/C=C(/C)CC/C=C(/C)CC/C=C(/C)CC/C=C(/C)CC/C=C(/C)CC/C=C(\C)CC/C=C(\C)CCC=C(C)C)O[C@H](CO)[C@H]4O)O[C@H]3C)O[C@@H](C)[C@H]2O)O[C@H](CO)[C@H](O)[C@@H]1O[C@@H]1O[C@H](C(=O)[O-])[C@@H](O)[C@H](O)[C@H]1O; InChIKey WCIUQHORDPHBKJ-QFVWZLSASA-K

Synonyms: beta-D-glucoronosyl-(1->3)-2-O-acetyl-alpha-D-galactosyl-(1->3)-alpha-L-fucosyl-(1->4)-3-O-acetyl-alpha-L-fucosyl-(1->3)-alpha-D-glucosyldiphospho-ditrans,octacis-undecaprenol

MetaCyc CPD-24198

Formed in:
- UDPglucuronate + 2-O-Ac-alpha-D-Gal-(1->3)-alpha-L-Fuc-(1->4)-2/3-O-Ac-alpha-L-Fuc-(1->3)-alpha-D-Glc-PP-Und <=> UDP + H+ + beta-D-GlcA-(1->3)-2-O-Ac-alpha-D-Gal-(1->3)-alpha-L-Fuc-(1->4)-3-O-Ac-alpha-L-Fuc-(1->3)-alpha-D-Glc-PP-Und (rxn59831)
Consumed in:
- UDP-D-galactopyranose + beta-D-GlcA-(1->3)-2-O-Ac-alpha-D-Gal-(1->3)-alpha-L-Fuc-(1->4)-3-O-Ac-alpha-L-Fuc-(1->3)-alpha-D-Glc-PP-Und <=> UDP + H+ + alpha-D-Gal-(1->4)-beta-D-GlcA-(1->3)-2-O-Ac-alpha-D-Gal-(1->3)-alpha-L-Fuc-(1->4)-3-O-Ac-alpha-L-Fuc-(1->3)-alpha-D-Glc-PP-Und (rxn58747)